Type: protein
Organism: Homo sapiens

Curated causal relations that act on it:
1. TP53 (Cellular tumor antigen p53) increases the expression of [this protein] by transcriptional regulation (indirect).
  Evidence (PMID 10733530; Homo sapiens): [this protein] induction is linked to p53-dependent apoptosis, including in response to e2f-1-driven hyperproliferation. Furthermore, analysis of the [this protein] promoter suggests that [this protein] is directly activated by p53.
2. TP63 (Tumor protein 63) increases the expression of [this protein] by transcriptional regulation (indirect).
  Evidence (PMID 21965674; Homo sapiens): SATB2 attenuates p63-mediated gene expression of [this protein] ([this protein]), a critical downstream target gene during development, and specifically decreases p63 [this protein] promoter binding.

Regulated entity: PERP
Identifier: Q96FX8
Protein name: p53 apoptosis effector related to PMP-22